MNXR133446: D-amino-acid oxidase

Reaction: 3-hydroxypyruvate + NH4(+) + H2O2 = D-serine + O2 + H2O
Mass and charge balanced.
Compounds:
- 3-hydroxypyruvate (MNXM392; chebi:17180), C3H3O4, charge -1, SMILES O=C([O-])C(=O)CO
- NH4(+) (MNXM729302; chebi:28938), H4N, charge 1, SMILES [H][N+]([H])([H])[H]
- H2O2 (MNXM732620; chebi:16240), H2O2, charge 0, SMILES [H]OO[H]
- D-serine (MNXM694; chebi:35247), C3H7NO3, charge 0, SMILES [NH3+][C@H](CO)C(=O)[O-]
- O2 (MNXM735438; chebi:15379), O2, charge 0, SMILES O=O
- H2O (WATER; mnx:WATER), H2O, charge 0, SMILES [H]O[H]
EC numbers: 1.4.3.3 (D-amino-acid oxidase)

The same reaction in each source database:
- Rhea 70951: D-serine + O2 + H2O = 3-hydroxypyruvate + H2O2 + NH4(+)
- SABIO-RK 7751: H2O + O2 + D-Serine = NH3 + H2O2 + 3-Hydroxypyruvate
